PTPRN: pathway-derived functional interactions
Reactome functional interaction network. Organism: Homo sapiens.

PTPRN is acted on by [expression control] REST.